Ingenuity Pathway Analysis Molecule Activity Predictor algorithm indicated that loss of nuclear matrix protein 4 (Nmp4) elevates protein folding and attenuates endoplasmic reticulum (ER) stress-induced apoptosis
Loss of Nmp4 optimizes osteogenic metabolism and secretion to enhance bone quality. Yu Shao, et al. Am J Physiol Endocrinol Metab. 2019 May 1;316(5):E749-E772. PMC6580174, Fig. 9

The Ingenuity Pathway Analysis Molecule Activity Predictor algorithm indicated that loss of nuclear matrix protein 4 (Nmp4) elevates protein folding and attenuates endoplasmic reticulum (ER) stress-induced apoptosis. Molecules in pink-red are found in the data set and are upregulated. Molecules that are green are found in the data set and are downregulated. Molecules that are gray are found in the data set but did not pass any of the filter parameters originally established for the analysis. White molecules are not in the data set but part of the pathway. On the left side of this pathway is a heatmap of genes comprising the unfolded protein response pathway (UPR) derived from the RNA-seq data of WT and Nmp4−/− mesenchymal stem/progenitor cells (MSPCs) at day 3 (uncommitted) and day 7 (early osteogenesis) in culture. Red boxes indicate increased expression in the Nmp4−/− cells compared with the WT, with greater color saturation indicating higher expression, and green color indicates reduced expression. The star indicates Nmp4 binds proximal to the transcription start site or within the intron of the gene as determined by chromatin immunoprecipitation sequencing (ChIP-seq) analysis. AMFR, autocrine motility factor receptor; EDEM, endoplasmic reticulum-degradation-enhancing-α-mannidose-like protein; ERAD, endoplasmic reticulum-associated protein degradation; MBTPS, membrane bound transcription factor peptidase; PDI, protein disulfide isomerase; SCAP, SREBF chaperone; VCP, valosin-containing protein.

Possible Homo sapiens genes, matched automatically to the figure's text: SVIP, BCL2, HSPA9, RAD23B, PLAA, SCAP, INSIG1, ATF6, EIF2AK3, ERN1, HSPH1, DDIT3, UBE4B, HSPA5, VCP, ERO1B, HSPA14, MAPK8, ATF4, CEBPA, CEBPD, CEBPB, CEBPE, CEBPG, HSP90AA1, UGGT1, NFE2L2, PDIA3, TRAF2, MAP2K7, SYVN1, CALR, UFD1, DERL1, EDEM1, MAN1B1, YOD1, TRAM1, TRAP1, XBP1, NPLOC4, UBXN1, EIF2S3, P4HB, CANX, BCAP31, PRKCSH, HSPA2, ERLEC1, MAP3K5, DNAJC3, PPP1R15A, AMFR, ZNF384, CD82, SEL1L
